Ift81 (MGI:MGI:1098597)
Organism: Mus musculus
Type: Gene Ontology causal activity model

Annotated activities:
- Ift81 acts causally upstream of or within intraciliary transport [curator inference: PMID 19253336]
- Ift81 has protein binding; input Rabl2; occurs in spermatid; occurs in testis [physical interaction: PMID 23055941]
Other statements:
- Ift81 (located in centrosome) [direct assay: PMID 19253336]
- Ift81 (located in cilium) [direct assay: PMID 19253336]
- Ift81 (located in sperm midpiece (part of spermatid; part of testis)) [direct assay: PMID 23055941]
- Ift81 (located in sperm principal piece (part of spermatid; part of testis)) [direct assay: PMID 23055941]
- Ift81 (part of intraciliary transport particle B (located in spermatid (part of testis))) [direct assay: PMID 23055941]
- Ift81 (part of intraciliary transport particle B (part of gonadtroph)) [direct assay: PMID 23810713]
- Ift81 (part of intraciliary transport particle B) [direct assay: PMID 19253336]